A working model for acetate-mediated biofilm induction in B. subtilis
Acetic Acid Acts as a Volatile Signal To Stimulate Bacterial Biofilm Formation. Yun Chen, et al. mBio. 2015 May-Jun;6(3):e00392-15. PMC4462622, F1

A working model for acetate-mediated biofilm induction in B. subtilis. This model integrated three different pathways: the biosynthesis and secretion pathway for acetic acid (a), the proposed targets and predicted molecular mechanisms of acetic acid in the regulation of biofilm formation (b), and the genetic circuitry that regulates biofilm formation (c). As shown in panel a, when glycerol is consumed as a carbon source, it is sequentially converted to pyruvate, acetyl-CoA, and acetyl-phosphate and finally to acetate. GlpF is the glycerol uptake facilitator protein. YwcBA is the putative acetate transporter. As shown in panel b, YwbI is the regulatory protein that activates the expression of ywbHG in response to acetate. We propose that YwbHG, YsbAB, and YxaKC collectively regulate the activity of murein hydrolases and that the latter then triggers regulated cell lysis. Extracellular DNA (and/or proteins) released from regulated cell lysis could influence biofilm formation in B. subtilis. As shown in panel c, the matrix operons (epsA-O and tapA-sipW-tasA) are repressed by SinR, whose activity is antagonized by two antirepressors SinI and SlrA.
